RNASE-E-MRNA-PROCESSING-SUBSTRATE (cpd28044) in ModelSEED biochemistry

Synonyms: RNase E mRNA processing substrate

MetaCyc RNASE-E-MRNA-PROCESSING-SUBSTRATE

Consumed in:
- RNASE-E-MRNA-PROCESSING-SUBSTRATE <=> RNASE-E-PROCESSING-PRODUCT-MRNA + ssRNAs (rxn26416, EC 3.1.26.12)
- H2O + RNASE-E-MRNA-PROCESSING-SUBSTRATE <=> RNASE-E-PROCESSING-PRODUCT-MRNA + mRNA-Fragments (rxn40631, EC 3.1.26.12)